Organism: Vibrio cholerae serotype O1 (strain ATCC 39315 / El Tor Inaba N16961)

Member: Anhydro-N-acetylmuramic acid kinase, gene anmK (VC_0691), UniProt Q9KU38, EC 2.7.1.170
  1,6-anhydro-N-acetyl-beta-muramate + ATP + H2O = N-acetyl-D-muramate 6-phosphate + ADP + H(+) [RHEA:24952]
  Function: Catalyzes the specific phosphorylation of 1,6-anhydro-N-acetylmuramic acid (anhMurNAc) with the simultaneous cleavage of the 1,6-anhydro ring, generating MurNAc-6-P. Is required for the utilization of anhMurNAc either imported from the medium or derived from its own cell wall murein, and thus plays a role in cell wall recycling.
  Evidence for the pathway: by sequence model
Member: N-acetylmuramic acid 6-phosphate etherase 1, gene murQ1 (VC_0206), UniProt Q9KVE0, EC 4.2.1.126
  N-acetyl-D-muramate 6-phosphate + H2O = N-acetyl-D-glucosamine 6-phosphate + (R)-lactate [RHEA:26410]
  Evidence for the pathway: by sequence model
Member: N-acetylmuramic acid 6-phosphate etherase 2, gene murQ2 (VC_0690), UniProt Q9KU39, EC 4.2.1.126
  N-acetyl-D-muramate 6-phosphate + H2O = N-acetyl-D-glucosamine 6-phosphate + (R)-lactate [RHEA:26410]
  Evidence for the pathway: by sequence model

Pathway: 1,6-anhydro-N-acetylmuramate degradation (amino-sugar metabolism) in Vibrio cholerae serotype O1 (strain ATCC 39315 / El Tor Inaba N16961).
